Relations of Homo sapiens AGBL2 in Comparative Toxicogenomics Database, through Pathway Commons
Pathway Commons computed the links between genes from records about chemicals. Many just mean that two genes share a chemical or a treatment in the cited papers.

AGBL2 has its expression controlled by NOG [PMID 27188386]; TGFB1 [PMID 30165855].
AGBL2 is affected by 17beta-estradiol [PMID 30165855, 31614463]; 4,4'-sulfonyldiphenol [PMID 30616060]; FR900359 [PMID 37730182]; N(alpha)-methyl-L-tryptophan [PMID 31054353]; aflatoxin B1 [PMID 22100608]; aristolochic acid A [PMID 33212167]; benzo[a]pyrene [PMID 27901495]; butanal [PMID 26079696]; caffeine [PMID 35688186]; cisplatin [PMID 27392435]; cyclosporin A [PMID 20106945]; dorsomorphin [PMID 27188386]; methylmercury chloride [PMID 28001369]; paracetamol [PMID 22230336, 29067470]; perfluorooctane-1-sulfonic acid [PMID 27153767]; phenylmercury acetate [PMID 26272509, 27188386]; quercetin [PMID 21632981]; sodium arsenite [PMID 29301061]; testosterone [PMID 33359661]; trichostatin A [PMID 24935251, 26272509, 27188386]; valproic acid [PMID 23179753, 24383497, 24935251, 26272509, 27188386, 28001369].